Dikicioglu2018 - Genome-scale metabolic model of Saccharomyces cerevisiae including comprehensive iron metabolism network (BioModels MODEL1709260000): Reactions with no subsystem (part 8 of 15)
Organism: Saccharomyces cerevisiae S288C
1799 reactions and 382 genes.

856. MLCL (2-16:1, 3-16:0, 4-18:1):PC (1-16:1, 2-16:1) acyltransferase, mitochondrial membrane (r_2653)
   monolysocardiolipin (2-16:1, 3-16:0, 4-18:1) + phosphatidylcholine (1-16:1, 2-16:1) <-> cardiolipin (1-16:1, 2-16:1, 3-16:0, 4-18:1) + 1-acylglycerophosphocholine (16:1)  (mitochondrial membrane)
   Genes: TAZ1 [YPR140W]
   Evidence: PMID 22345606

857. CL (1-16:1, 2-16:1, 3-16:0, 4-18:1) phospholipase (3-position), mitochondrial membrane (r_2607)
   cardiolipin (1-16:1, 2-16:1, 3-16:0, 4-18:1) + H2O -> monolysocardiolipin (1-16:1, 2-16:1, 4-18:1) + palmitate + H+  (mitochondrial membrane)
   Genes: CLD1 [YGR110W]
   Evidence: PMID 22345606

858. MLCL (1-16:1, 2-16:1, 4-18:1):PC (1-16:0, 2-16:1) acyltransferase, mitochondrial membrane (r_2740)
   monolysocardiolipin (1-16:1, 2-16:1, 4-18:1) + phosphatidylcholine (1-16:0, 2-16:1) <-> cardiolipin (1-16:1, 2-16:1, 3-16:1, 4-18:1) + 1-acylglycerophosphocholine (16:0)  (mitochondrial membrane)
   Genes: TAZ1 [YPR140W]
   Evidence: PMID 22345606

859. MLCL (2-16:1, 3-16:1, 4-18:1):PC (1-16:0, 2-16:1) acyltransferase, mitochondrial membrane (r_2660)
   monolysocardiolipin (2-16:1, 3-16:1, 4-18:1) + phosphatidylcholine (1-16:0, 2-16:1) <-> cardiolipin (1-16:1, 2-16:1, 3-16:1, 4-18:1) + 1-acylglycerophosphocholine (16:0)  (mitochondrial membrane)
   Genes: TAZ1 [YPR140W]
   Evidence: PMID 22345606

860. MLCL (2-16:1, 3-16:1, 4-18:1):PC (1-16:1, 2-16:1) acyltransferase, mitochondrial membrane (r_2661)
   monolysocardiolipin (2-16:1, 3-16:1, 4-18:1) + phosphatidylcholine (1-16:1, 2-16:1) <-> cardiolipin (1-16:1, 2-16:1, 3-16:1, 4-18:1) + 1-acylglycerophosphocholine (16:1)  (mitochondrial membrane)
   Genes: TAZ1 [YPR140W]
   Evidence: PMID 22345606

861. MLCL (2-16:1, 3-16:1, 4-18:1):PC (1-18:0, 2-16:1) acyltransferase, mitochondrial membrane (r_2662)
   monolysocardiolipin (2-16:1, 3-16:1, 4-18:1) + phosphatidylcholine (1-18:0, 2-16:1) <-> cardiolipin (1-16:1, 2-16:1, 3-16:1, 4-18:1) + 1-acylglycerophosphocholine (18:0)  (mitochondrial membrane)
   Genes: TAZ1 [YPR140W]
   Evidence: PMID 22345606

862. MLCL (2-16:1, 3-16:1, 4-18:1):PC (1-18:1, 2-16:1) acyltransferase, mitochondrial membrane (r_2663)
   monolysocardiolipin (2-16:1, 3-16:1, 4-18:1) + phosphatidylcholine (1-18:1, 2-16:1) <-> cardiolipin (1-16:1, 2-16:1, 3-16:1, 4-18:1) + 1-acylglycerophosphocholine (18:1)  (mitochondrial membrane)
   Genes: TAZ1 [YPR140W]
   Evidence: PMID 22345606

863. MLCL (1-16:1, 2-16:1, 4-18:1):PC (1-16:1, 2-16:1) acyltransferase, mitochondrial membrane (r_2741)
   monolysocardiolipin (1-16:1, 2-16:1, 4-18:1) + phosphatidylcholine (1-16:1, 2-16:1) <-> cardiolipin (1-16:1, 2-16:1, 3-16:1, 4-18:1) + 1-acylglycerophosphocholine (16:1)  (mitochondrial membrane)
   Genes: TAZ1 [YPR140W]
   Evidence: PMID 22345606

864. MLCL (1-16:1, 2-16:1, 4-18:1):PC (1-18:0, 2-16:1) acyltransferase, mitochondrial membrane (r_2742)
   monolysocardiolipin (1-16:1, 2-16:1, 4-18:1) + phosphatidylcholine (1-18:0, 2-16:1) <-> cardiolipin (1-16:1, 2-16:1, 3-16:1, 4-18:1) + 1-acylglycerophosphocholine (18:0)  (mitochondrial membrane)
   Genes: TAZ1 [YPR140W]
   Evidence: PMID 22345606

865. MLCL (1-16:1, 2-16:1, 4-18:1):PC (1-18:1, 2-16:1) acyltransferase, mitochondrial membrane (r_2743)
   monolysocardiolipin (1-16:1, 2-16:1, 4-18:1) + phosphatidylcholine (1-18:1, 2-16:1) <-> cardiolipin (1-16:1, 2-16:1, 3-16:1, 4-18:1) + 1-acylglycerophosphocholine (18:1)  (mitochondrial membrane)
   Genes: TAZ1 [YPR140W]
   Evidence: PMID 22345606

866. MLCL (2-16:1, 3-16:0, 4-18:1):PC (1-18:1, 2-16:1) acyltransferase, mitochondrial membrane (r_2655)
   monolysocardiolipin (2-16:1, 3-16:0, 4-18:1) + phosphatidylcholine (1-18:1, 2-16:1) <-> cardiolipin (1-16:1, 2-16:1, 3-16:0, 4-18:1) + 1-acylglycerophosphocholine (18:1)  (mitochondrial membrane)
   Genes: TAZ1 [YPR140W]
   Evidence: PMID 22345606

867. MLCL (2-16:1, 3-16:0, 4-18:1):PC (1-16:0, 2-16:1) acyltransferase, mitochondrial membrane (r_2652)
   monolysocardiolipin (2-16:1, 3-16:0, 4-18:1) + phosphatidylcholine (1-16:0, 2-16:1) <-> cardiolipin (1-16:1, 2-16:1, 3-16:0, 4-18:1) + 1-acylglycerophosphocholine (16:0)  (mitochondrial membrane)
   Genes: TAZ1 [YPR140W]
   Evidence: PMID 22345606

868. MLCL (2-16:1, 3-16:0, 4-18:1):PC (1-18:0, 2-16:1) acyltransferase, mitochondrial membrane (r_2654)
   monolysocardiolipin (2-16:1, 3-16:0, 4-18:1) + phosphatidylcholine (1-18:0, 2-16:1) <-> cardiolipin (1-16:1, 2-16:1, 3-16:0, 4-18:1) + 1-acylglycerophosphocholine (18:0)  (mitochondrial membrane)
   Genes: TAZ1 [YPR140W]
   Evidence: PMID 22345606

869. MLCL (2-16:1, 3-16:0, 4-18:1):PC (1-18:0, 2-18:1) acyltransferase, mitochondrial membrane (r_2658)
   monolysocardiolipin (2-16:1, 3-16:0, 4-18:1) + phosphatidylcholine (1-18:0, 2-18:1) <-> cardiolipin (1-18:1, 2-16:1, 3-16:0, 4-18:1) + 1-acylglycerophosphocholine (18:0)  (mitochondrial membrane)
   Genes: TAZ1 [YPR140W]
   Evidence: PMID 22345606

870. CL (1-18:1, 2-16:1, 3-16:0, 4-18:1) phospholipase (3-position), mitochondrial membrane (r_2613)
   cardiolipin (1-18:1, 2-16:1, 3-16:0, 4-18:1) + H2O -> monolysocardiolipin (1-18:1, 2-16:1, 4-18:1) + palmitate + H+  (mitochondrial membrane)
   Genes: CLD1 [YGR110W]
   Evidence: PMID 22345606

871. MLCL (1-18:1, 2-16:1, 4-18:1):PC (1-16:0, 2-16:1) acyltransferase, mitochondrial membrane (r_2772)
   monolysocardiolipin (1-18:1, 2-16:1, 4-18:1) + phosphatidylcholine (1-16:0, 2-16:1) <-> cardiolipin (1-18:1, 2-16:1, 3-16:1, 4-18:1) + 1-acylglycerophosphocholine (16:0)  (mitochondrial membrane)
   Genes: TAZ1 [YPR140W]
   Evidence: PMID 22345606

872. MLCL (2-16:1, 3-16:1, 4-18:1):PC (1-16:0, 2-18:1) acyltransferase, mitochondrial membrane (r_2664)
   monolysocardiolipin (2-16:1, 3-16:1, 4-18:1) + phosphatidylcholine (1-16:0, 2-18:1) <-> cardiolipin (1-18:1, 2-16:1, 3-16:1, 4-18:1) + 1-acylglycerophosphocholine (16:0)  (mitochondrial membrane)
   Genes: TAZ1 [YPR140W]
   Evidence: PMID 22345606

873. MLCL (2-16:1, 3-16:1, 4-18:1):PC (1-16:1, 2-18:1) acyltransferase, mitochondrial membrane (r_2665)
   monolysocardiolipin (2-16:1, 3-16:1, 4-18:1) + phosphatidylcholine (1-16:1, 2-18:1) <-> cardiolipin (1-18:1, 2-16:1, 3-16:1, 4-18:1) + 1-acylglycerophosphocholine (16:1)  (mitochondrial membrane)
   Genes: TAZ1 [YPR140W]
   Evidence: PMID 22345606

874. MLCL (2-16:1, 3-16:1, 4-18:1):PC (1-18:0, 2-18:1) acyltransferase, mitochondrial membrane (r_2666)
   monolysocardiolipin (2-16:1, 3-16:1, 4-18:1) + phosphatidylcholine (1-18:0, 2-18:1) <-> cardiolipin (1-18:1, 2-16:1, 3-16:1, 4-18:1) + 1-acylglycerophosphocholine (18:0)  (mitochondrial membrane)
   Genes: TAZ1 [YPR140W]
   Evidence: PMID 22345606

875. MLCL (2-16:1, 3-16:1, 4-18:1):PC (1-18:1, 2-18:1) acyltransferase, mitochondrial membrane (r_2667)
   monolysocardiolipin (2-16:1, 3-16:1, 4-18:1) + phosphatidylcholine (1-18:1, 2-18:1) <-> cardiolipin (1-18:1, 2-16:1, 3-16:1, 4-18:1) + 1-acylglycerophosphocholine (18:1)  (mitochondrial membrane)
   Genes: TAZ1 [YPR140W]
   Evidence: PMID 22345606

876. MLCL (1-18:1, 2-16:1, 4-18:1):PC (1-16:1, 2-16:1) acyltransferase, mitochondrial membrane (r_2773)
   monolysocardiolipin (1-18:1, 2-16:1, 4-18:1) + phosphatidylcholine (1-16:1, 2-16:1) <-> cardiolipin (1-18:1, 2-16:1, 3-16:1, 4-18:1) + 1-acylglycerophosphocholine (16:1)  (mitochondrial membrane)
   Genes: TAZ1 [YPR140W]
   Evidence: PMID 22345606

877. MLCL (1-18:1, 2-16:1, 4-18:1):PC (1-18:0, 2-16:1) acyltransferase, mitochondrial membrane (r_2774)
   monolysocardiolipin (1-18:1, 2-16:1, 4-18:1) + phosphatidylcholine (1-18:0, 2-16:1) <-> cardiolipin (1-18:1, 2-16:1, 3-16:1, 4-18:1) + 1-acylglycerophosphocholine (18:0)  (mitochondrial membrane)
   Genes: TAZ1 [YPR140W]
   Evidence: PMID 22345606

878. MLCL (1-18:1, 2-16:1, 4-18:1):PC (1-18:1, 2-16:1) acyltransferase, mitochondrial membrane (r_2775)
   monolysocardiolipin (1-18:1, 2-16:1, 4-18:1) + phosphatidylcholine (1-18:1, 2-16:1) <-> cardiolipin (1-18:1, 2-16:1, 3-16:1, 4-18:1) + 1-acylglycerophosphocholine (18:1)  (mitochondrial membrane)
   Genes: TAZ1 [YPR140W]
   Evidence: PMID 22345606

879. MLCL (2-16:1, 3-16:0, 4-18:1):PC (1-18:1, 2-18:1) acyltransferase, mitochondrial membrane (r_2659)
   monolysocardiolipin (2-16:1, 3-16:0, 4-18:1) + phosphatidylcholine (1-18:1, 2-18:1) <-> cardiolipin (1-18:1, 2-16:1, 3-16:0, 4-18:1) + 1-acylglycerophosphocholine (18:1)  (mitochondrial membrane)
   Genes: TAZ1 [YPR140W]
   Evidence: PMID 22345606

880. MLCL (2-16:1, 3-16:0, 4-18:1):PC (1-16:0, 2-18:1) acyltransferase, mitochondrial membrane (r_2656)
   monolysocardiolipin (2-16:1, 3-16:0, 4-18:1) + phosphatidylcholine (1-16:0, 2-18:1) <-> cardiolipin (1-18:1, 2-16:1, 3-16:0, 4-18:1) + 1-acylglycerophosphocholine (16:0)  (mitochondrial membrane)
   Genes: TAZ1 [YPR140W]
   Evidence: PMID 22345606

881. MLCL (2-16:1, 3-16:0, 4-18:1):PC (1-16:1, 2-18:1) acyltransferase, mitochondrial membrane (r_2657)
   monolysocardiolipin (2-16:1, 3-16:0, 4-18:1) + phosphatidylcholine (1-16:1, 2-18:1) <-> cardiolipin (1-18:1, 2-16:1, 3-16:0, 4-18:1) + 1-acylglycerophosphocholine (16:1)  (mitochondrial membrane)
   Genes: TAZ1 [YPR140W]
   Evidence: PMID 22345606

882. MLCL (2-18:1, 3-16:0, 4-16:1):PC (1-16:1, 2-16:1) acyltransferase, mitochondrial membrane (r_2669)
   monolysocardiolipin (2-18:1, 3-16:0, 4-16:1) + phosphatidylcholine (1-16:1, 2-16:1) <-> cardiolipin (1-16:1, 2-18:1, 3-16:0, 4-16:1) + 1-acylglycerophosphocholine (16:1)  (mitochondrial membrane)
   Genes: TAZ1 [YPR140W]
   Evidence: PMID 22345606

883. CL (1-16:1, 2-18:1, 3-16:0, 4-16:1) phospholipase (3-position), mitochondrial membrane (r_2617)
   cardiolipin (1-16:1, 2-18:1, 3-16:0, 4-16:1) + H2O -> monolysocardiolipin (1-16:1, 2-18:1, 4-16:1) + palmitate + H+  (mitochondrial membrane)
   Genes: CLD1 [YGR110W]
   Evidence: PMID 22345606

884. MLCL (1-16:1, 2-18:1, 4-16:1):PC (1-16:0, 2-16:1) acyltransferase, mitochondrial membrane (r_2796)
   monolysocardiolipin (1-16:1, 2-18:1, 4-16:1) + phosphatidylcholine (1-16:0, 2-16:1) <-> cardiolipin (1-16:1, 2-18:1, 3-16:1, 4-16:1) + 1-acylglycerophosphocholine (16:0)  (mitochondrial membrane)
   Genes: TAZ1 [YPR140W]
   Evidence: PMID 22345606

885. MLCL (2-18:1, 3-16:1, 4-16:1):PC (1-16:0, 2-16:1) acyltransferase, mitochondrial membrane (r_2676)
   monolysocardiolipin (2-18:1, 3-16:1, 4-16:1) + phosphatidylcholine (1-16:0, 2-16:1) <-> cardiolipin (1-16:1, 2-18:1, 3-16:1, 4-16:1) + 1-acylglycerophosphocholine (16:0)  (mitochondrial membrane)
   Genes: TAZ1 [YPR140W]
   Evidence: PMID 22345606

886. MLCL (2-18:1, 3-16:1, 4-16:1):PC (1-16:1, 2-16:1) acyltransferase, mitochondrial membrane (r_2677)
   monolysocardiolipin (2-18:1, 3-16:1, 4-16:1) + phosphatidylcholine (1-16:1, 2-16:1) <-> cardiolipin (1-16:1, 2-18:1, 3-16:1, 4-16:1) + 1-acylglycerophosphocholine (16:1)  (mitochondrial membrane)
   Genes: TAZ1 [YPR140W]
   Evidence: PMID 22345606

887. MLCL (2-18:1, 3-16:1, 4-16:1):PC (1-18:0, 2-16:1) acyltransferase, mitochondrial membrane (r_2678)
   monolysocardiolipin (2-18:1, 3-16:1, 4-16:1) + phosphatidylcholine (1-18:0, 2-16:1) <-> cardiolipin (1-16:1, 2-18:1, 3-16:1, 4-16:1) + 1-acylglycerophosphocholine (18:0)  (mitochondrial membrane)
   Genes: TAZ1 [YPR140W]
   Evidence: PMID 22345606

888. MLCL (2-18:1, 3-16:1, 4-16:1):PC (1-18:1, 2-16:1) acyltransferase, mitochondrial membrane (r_2679)
   monolysocardiolipin (2-18:1, 3-16:1, 4-16:1) + phosphatidylcholine (1-18:1, 2-16:1) <-> cardiolipin (1-16:1, 2-18:1, 3-16:1, 4-16:1) + 1-acylglycerophosphocholine (18:1)  (mitochondrial membrane)
   Genes: TAZ1 [YPR140W]
   Evidence: PMID 22345606

889. MLCL (1-16:1, 2-18:1, 4-16:1):PC (1-16:1, 2-16:1) acyltransferase, mitochondrial membrane (r_2797)
   monolysocardiolipin (1-16:1, 2-18:1, 4-16:1) + phosphatidylcholine (1-16:1, 2-16:1) <-> cardiolipin (1-16:1, 2-18:1, 3-16:1, 4-16:1) + 1-acylglycerophosphocholine (16:1)  (mitochondrial membrane)
   Genes: TAZ1 [YPR140W]
   Evidence: PMID 22345606

890. MLCL (1-16:1, 2-18:1, 4-16:1):PC (1-18:0, 2-16:1) acyltransferase, mitochondrial membrane (r_2798)
   monolysocardiolipin (1-16:1, 2-18:1, 4-16:1) + phosphatidylcholine (1-18:0, 2-16:1) <-> cardiolipin (1-16:1, 2-18:1, 3-16:1, 4-16:1) + 1-acylglycerophosphocholine (18:0)  (mitochondrial membrane)
   Genes: TAZ1 [YPR140W]
   Evidence: PMID 22345606

891. MLCL (1-16:1, 2-18:1, 4-16:1):PC (1-18:1, 2-16:1) acyltransferase, mitochondrial membrane (r_2799)
   monolysocardiolipin (1-16:1, 2-18:1, 4-16:1) + phosphatidylcholine (1-18:1, 2-16:1) <-> cardiolipin (1-16:1, 2-18:1, 3-16:1, 4-16:1) + 1-acylglycerophosphocholine (18:1)  (mitochondrial membrane)
   Genes: TAZ1 [YPR140W]
   Evidence: PMID 22345606

892. MLCL (2-18:1, 3-16:0, 4-16:1):PC (1-18:1, 2-16:1) acyltransferase, mitochondrial membrane (r_2671)
   monolysocardiolipin (2-18:1, 3-16:0, 4-16:1) + phosphatidylcholine (1-18:1, 2-16:1) <-> cardiolipin (1-16:1, 2-18:1, 3-16:0, 4-16:1) + 1-acylglycerophosphocholine (18:1)  (mitochondrial membrane)
   Genes: TAZ1 [YPR140W]
   Evidence: PMID 22345606

893. MLCL (2-18:1, 3-16:0, 4-16:1):PC (1-16:0, 2-16:1) acyltransferase, mitochondrial membrane (r_2668)
   monolysocardiolipin (2-18:1, 3-16:0, 4-16:1) + phosphatidylcholine (1-16:0, 2-16:1) <-> cardiolipin (1-16:1, 2-18:1, 3-16:0, 4-16:1) + 1-acylglycerophosphocholine (16:0)  (mitochondrial membrane)
   Genes: TAZ1 [YPR140W]
   Evidence: PMID 22345606

894. MLCL (2-18:1, 3-16:0, 4-16:1):PC (1-18:0, 2-16:1) acyltransferase, mitochondrial membrane (r_2670)
   monolysocardiolipin (2-18:1, 3-16:0, 4-16:1) + phosphatidylcholine (1-18:0, 2-16:1) <-> cardiolipin (1-16:1, 2-18:1, 3-16:0, 4-16:1) + 1-acylglycerophosphocholine (18:0)  (mitochondrial membrane)
   Genes: TAZ1 [YPR140W]
   Evidence: PMID 22345606

895. MLCL (2-18:1, 3-16:0, 4-16:1):PC (1-18:0, 2-18:1) acyltransferase, mitochondrial membrane (r_2674)
   monolysocardiolipin (2-18:1, 3-16:0, 4-16:1) + phosphatidylcholine (1-18:0, 2-18:1) <-> cardiolipin (1-18:1, 2-18:1, 3-16:0, 4-16:1) + 1-acylglycerophosphocholine (18:0)  (mitochondrial membrane)
   Genes: TAZ1 [YPR140W]
   Evidence: PMID 22345606

896. MLCL (2-18:1, 3-16:1, 4-16:1):PC (1-18:0, 2-18:1) acyltransferase, mitochondrial membrane (r_2682)
   monolysocardiolipin (2-18:1, 3-16:1, 4-16:1) + phosphatidylcholine (1-18:0, 2-18:1) <-> cardiolipin (1-18:1, 2-18:1, 3-16:1, 4-16:1) + 1-acylglycerophosphocholine (18:0)  (mitochondrial membrane)
   Genes: TAZ1 [YPR140W]
   Evidence: PMID 22345606

897. MLCL (2-18:1, 3-18:0, 4-16:1):PC (1-18:0, 2-16:1) acyltransferase, mitochondrial membrane (r_2686)
   monolysocardiolipin (2-18:1, 3-18:0, 4-16:1) + phosphatidylcholine (1-18:0, 2-16:1) <-> cardiolipin (1-16:1, 2-18:1, 3-18:0, 4-16:1) + 1-acylglycerophosphocholine (18:0)  (mitochondrial membrane)
   Genes: TAZ1 [YPR140W]
   Evidence: PMID 22345606

898. CL (1-16:1, 2-18:1, 3-18:0, 4-16:1) phospholipase (3-position), mitochondrial membrane (r_2618)
   cardiolipin (1-16:1, 2-18:1, 3-18:0, 4-16:1) + H2O -> monolysocardiolipin (1-16:1, 2-18:1, 4-16:1) + stearate + H+  (mitochondrial membrane)
   Genes: CLD1 [YGR110W]
   Evidence: PMID 22345606

899. MLCL (1-16:1, 2-18:1, 4-16:1):PC (1-16:0, 2-18:1) acyltransferase, mitochondrial membrane (r_2800)
   monolysocardiolipin (1-16:1, 2-18:1, 4-16:1) + phosphatidylcholine (1-16:0, 2-18:1) <-> cardiolipin (1-16:1, 2-18:1, 3-18:1, 4-16:1) + 1-acylglycerophosphocholine (16:0)  (mitochondrial membrane)
   Genes: TAZ1 [YPR140W]
   Evidence: PMID 22345606

900. MLCL (2-18:1, 3-18:1, 4-16:1):PC (1-16:0, 2-16:1) acyltransferase, mitochondrial membrane (r_2692)
   monolysocardiolipin (2-18:1, 3-18:1, 4-16:1) + phosphatidylcholine (1-16:0, 2-16:1) <-> cardiolipin (1-16:1, 2-18:1, 3-18:1, 4-16:1) + 1-acylglycerophosphocholine (16:0)  (mitochondrial membrane)
   Genes: TAZ1 [YPR140W]
   Evidence: PMID 22345606

901. MLCL (2-18:1, 3-18:1, 4-16:1):PC (1-16:1, 2-16:1) acyltransferase, mitochondrial membrane (r_2693)
   monolysocardiolipin (2-18:1, 3-18:1, 4-16:1) + phosphatidylcholine (1-16:1, 2-16:1) <-> cardiolipin (1-16:1, 2-18:1, 3-18:1, 4-16:1) + 1-acylglycerophosphocholine (16:1)  (mitochondrial membrane)
   Genes: TAZ1 [YPR140W]
   Evidence: PMID 22345606

902. MLCL (2-18:1, 3-18:1, 4-16:1):PC (1-18:0, 2-16:1) acyltransferase, mitochondrial membrane (r_2694)
   monolysocardiolipin (2-18:1, 3-18:1, 4-16:1) + phosphatidylcholine (1-18:0, 2-16:1) <-> cardiolipin (1-16:1, 2-18:1, 3-18:1, 4-16:1) + 1-acylglycerophosphocholine (18:0)  (mitochondrial membrane)
   Genes: TAZ1 [YPR140W]
   Evidence: PMID 22345606

903. MLCL (2-18:1, 3-18:1, 4-16:1):PC (1-18:1, 2-16:1) acyltransferase, mitochondrial membrane (r_2695)
   monolysocardiolipin (2-18:1, 3-18:1, 4-16:1) + phosphatidylcholine (1-18:1, 2-16:1) <-> cardiolipin (1-16:1, 2-18:1, 3-18:1, 4-16:1) + 1-acylglycerophosphocholine (18:1)  (mitochondrial membrane)
   Genes: TAZ1 [YPR140W]
   Evidence: PMID 22345606

904. MLCL (1-16:1, 2-18:1, 4-16:1):PC (1-16:1, 2-18:1) acyltransferase, mitochondrial membrane (r_2801)
   monolysocardiolipin (1-16:1, 2-18:1, 4-16:1) + phosphatidylcholine (1-16:1, 2-18:1) <-> cardiolipin (1-16:1, 2-18:1, 3-18:1, 4-16:1) + 1-acylglycerophosphocholine (16:1)  (mitochondrial membrane)
   Genes: TAZ1 [YPR140W]
   Evidence: PMID 22345606

905. MLCL (1-16:1, 2-18:1, 4-16:1):PC (1-18:0, 2-18:1) acyltransferase, mitochondrial membrane (r_2802)
   monolysocardiolipin (1-16:1, 2-18:1, 4-16:1) + phosphatidylcholine (1-18:0, 2-18:1) <-> cardiolipin (1-16:1, 2-18:1, 3-18:1, 4-16:1) + 1-acylglycerophosphocholine (18:0)  (mitochondrial membrane)
   Genes: TAZ1 [YPR140W]
   Evidence: PMID 22345606

906. MLCL (1-16:1, 2-18:1, 4-16:1):PC (1-18:1, 2-18:1) acyltransferase, mitochondrial membrane (r_2803)
   monolysocardiolipin (1-16:1, 2-18:1, 4-16:1) + phosphatidylcholine (1-18:1, 2-18:1) <-> cardiolipin (1-16:1, 2-18:1, 3-18:1, 4-16:1) + 1-acylglycerophosphocholine (18:1)  (mitochondrial membrane)
   Genes: TAZ1 [YPR140W]
   Evidence: PMID 22345606

907. MLCL (2-18:1, 3-16:0, 4-16:1):PC (1-18:1, 2-18:1) acyltransferase, mitochondrial membrane (r_2675)
   monolysocardiolipin (2-18:1, 3-16:0, 4-16:1) + phosphatidylcholine (1-18:1, 2-18:1) <-> cardiolipin (1-18:1, 2-18:1, 3-16:0, 4-16:1) + 1-acylglycerophosphocholine (18:1)  (mitochondrial membrane)
   Genes: TAZ1 [YPR140W]
   Evidence: PMID 22345606

908. MLCL (2-18:1, 3-16:1, 4-16:1):PC (1-18:1, 2-18:1) acyltransferase, mitochondrial membrane (r_2683)
   monolysocardiolipin (2-18:1, 3-16:1, 4-16:1) + phosphatidylcholine (1-18:1, 2-18:1) <-> cardiolipin (1-18:1, 2-18:1, 3-16:1, 4-16:1) + 1-acylglycerophosphocholine (18:1)  (mitochondrial membrane)
   Genes: TAZ1 [YPR140W]
   Evidence: PMID 22345606

909. MLCL (2-18:1, 3-18:0, 4-16:1):PC (1-18:1, 2-16:1) acyltransferase, mitochondrial membrane (r_2687)
   monolysocardiolipin (2-18:1, 3-18:0, 4-16:1) + phosphatidylcholine (1-18:1, 2-16:1) <-> cardiolipin (1-16:1, 2-18:1, 3-18:0, 4-16:1) + 1-acylglycerophosphocholine (18:1)  (mitochondrial membrane)
   Genes: TAZ1 [YPR140W]
   Evidence: PMID 22345606

910. MLCL (2-18:1, 3-18:0, 4-16:1):PC (1-16:0, 2-16:1) acyltransferase, mitochondrial membrane (r_2684)
   monolysocardiolipin (2-18:1, 3-18:0, 4-16:1) + phosphatidylcholine (1-16:0, 2-16:1) <-> cardiolipin (1-16:1, 2-18:1, 3-18:0, 4-16:1) + 1-acylglycerophosphocholine (16:0)  (mitochondrial membrane)
   Genes: TAZ1 [YPR140W]
   Evidence: PMID 22345606

911. MLCL (2-18:1, 3-18:0, 4-16:1):PC (1-16:1, 2-16:1) acyltransferase, mitochondrial membrane (r_2685)
   monolysocardiolipin (2-18:1, 3-18:0, 4-16:1) + phosphatidylcholine (1-16:1, 2-16:1) <-> cardiolipin (1-16:1, 2-18:1, 3-18:0, 4-16:1) + 1-acylglycerophosphocholine (16:1)  (mitochondrial membrane)
   Genes: TAZ1 [YPR140W]
   Evidence: PMID 22345606

912. MLCL (2-18:1, 3-16:0, 4-16:1):PC (1-16:1, 2-18:1) acyltransferase, mitochondrial membrane (r_2673)
   monolysocardiolipin (2-18:1, 3-16:0, 4-16:1) + phosphatidylcholine (1-16:1, 2-18:1) <-> cardiolipin (1-18:1, 2-18:1, 3-16:0, 4-16:1) + 1-acylglycerophosphocholine (16:1)  (mitochondrial membrane)
   Genes: TAZ1 [YPR140W]
   Evidence: PMID 22345606

913. MLCL (2-18:1, 3-16:1, 4-16:1):PC (1-16:1, 2-18:1) acyltransferase, mitochondrial membrane (r_2681)
   monolysocardiolipin (2-18:1, 3-16:1, 4-16:1) + phosphatidylcholine (1-16:1, 2-18:1) <-> cardiolipin (1-18:1, 2-18:1, 3-16:1, 4-16:1) + 1-acylglycerophosphocholine (16:1)  (mitochondrial membrane)
   Genes: TAZ1 [YPR140W]
   Evidence: PMID 22345606

914. MLCL (2-18:1, 3-18:0, 4-16:1):PC (1-16:1, 2-18:1) acyltransferase, mitochondrial membrane (r_2689)
   monolysocardiolipin (2-18:1, 3-18:0, 4-16:1) + phosphatidylcholine (1-16:1, 2-18:1) <-> cardiolipin (1-18:1, 2-18:1, 3-18:0, 4-16:1) + 1-acylglycerophosphocholine (16:1)  (mitochondrial membrane)
   Genes: TAZ1 [YPR140W]
   Evidence: PMID 22345606

915. MLCL (2-18:1, 3-18:1, 4-16:1):PC (1-16:1, 2-18:1) acyltransferase, mitochondrial membrane (r_2697)
   monolysocardiolipin (2-18:1, 3-18:1, 4-16:1) + phosphatidylcholine (1-16:1, 2-18:1) <-> cardiolipin (1-18:1, 2-18:1, 3-18:1, 4-16:1) + 1-acylglycerophosphocholine (16:1)  (mitochondrial membrane)
   Genes: TAZ1 [YPR140W]
   Evidence: PMID 22345606

916. MLCL (2-18:1, 3-16:0, 4-18:1):PC (1-16:1, 2-16:1) acyltransferase, mitochondrial membrane (r_2701)
   monolysocardiolipin (2-18:1, 3-16:0, 4-18:1) + phosphatidylcholine (1-16:1, 2-16:1) <-> cardiolipin (1-16:1, 2-18:1, 3-16:0, 4-18:1) + 1-acylglycerophosphocholine (16:1)  (mitochondrial membrane)
   Genes: TAZ1 [YPR140W]
   Evidence: PMID 22345606

917. CL (1-16:1, 2-18:1, 3-16:0, 4-18:1) phospholipase (3-position), mitochondrial membrane (r_2619)
   cardiolipin (1-16:1, 2-18:1, 3-16:0, 4-18:1) + H2O -> monolysocardiolipin (1-16:1, 2-18:1, 4-18:1) + palmitate + H+  (mitochondrial membrane)
   Genes: CLD1 [YGR110W]
   Evidence: PMID 22345606

918. MLCL (1-16:1, 2-18:1, 4-18:1):PC (1-16:0, 2-16:1) acyltransferase, mitochondrial membrane (r_2804)
   monolysocardiolipin (1-16:1, 2-18:1, 4-18:1) + phosphatidylcholine (1-16:0, 2-16:1) <-> cardiolipin (1-16:1, 2-18:1, 3-16:1, 4-18:1) + 1-acylglycerophosphocholine (16:0)  (mitochondrial membrane)
   Genes: TAZ1 [YPR140W]
   Evidence: PMID 22345606

919. MLCL (2-18:1, 3-16:1, 4-18:1):PC (1-16:0, 2-16:1) acyltransferase, mitochondrial membrane (r_2708)
   monolysocardiolipin (2-18:1, 3-16:1, 4-18:1) + phosphatidylcholine (1-16:0, 2-16:1) <-> cardiolipin (1-16:1, 2-18:1, 3-16:1, 4-18:1) + 1-acylglycerophosphocholine (16:0)  (mitochondrial membrane)
   Genes: TAZ1 [YPR140W]
   Evidence: PMID 22345606

920. MLCL (2-18:1, 3-16:1, 4-18:1):PC (1-16:1, 2-16:1) acyltransferase, mitochondrial membrane (r_2709)
   monolysocardiolipin (2-18:1, 3-16:1, 4-18:1) + phosphatidylcholine (1-16:1, 2-16:1) <-> cardiolipin (1-16:1, 2-18:1, 3-16:1, 4-18:1) + 1-acylglycerophosphocholine (16:1)  (mitochondrial membrane)
   Genes: TAZ1 [YPR140W]
   Evidence: PMID 22345606

921. MLCL (2-18:1, 3-16:1, 4-18:1):PC (1-18:0, 2-16:1) acyltransferase, mitochondrial membrane (r_2710)
   monolysocardiolipin (2-18:1, 3-16:1, 4-18:1) + phosphatidylcholine (1-18:0, 2-16:1) <-> cardiolipin (1-16:1, 2-18:1, 3-16:1, 4-18:1) + 1-acylglycerophosphocholine (18:0)  (mitochondrial membrane)
   Genes: TAZ1 [YPR140W]
   Evidence: PMID 22345606

922. MLCL (2-18:1, 3-16:1, 4-18:1):PC (1-18:1, 2-16:1) acyltransferase, mitochondrial membrane (r_2711)
   monolysocardiolipin (2-18:1, 3-16:1, 4-18:1) + phosphatidylcholine (1-18:1, 2-16:1) <-> cardiolipin (1-16:1, 2-18:1, 3-16:1, 4-18:1) + 1-acylglycerophosphocholine (18:1)  (mitochondrial membrane)
   Genes: TAZ1 [YPR140W]
   Evidence: PMID 22345606

923. MLCL (1-16:1, 2-18:1, 4-18:1):PC (1-16:1, 2-16:1) acyltransferase, mitochondrial membrane (r_2805)
   monolysocardiolipin (1-16:1, 2-18:1, 4-18:1) + phosphatidylcholine (1-16:1, 2-16:1) <-> cardiolipin (1-16:1, 2-18:1, 3-16:1, 4-18:1) + 1-acylglycerophosphocholine (16:1)  (mitochondrial membrane)
   Genes: TAZ1 [YPR140W]
   Evidence: PMID 22345606

924. MLCL (1-16:1, 2-18:1, 4-18:1):PC (1-18:0, 2-16:1) acyltransferase, mitochondrial membrane (r_2806)
   monolysocardiolipin (1-16:1, 2-18:1, 4-18:1) + phosphatidylcholine (1-18:0, 2-16:1) <-> cardiolipin (1-16:1, 2-18:1, 3-16:1, 4-18:1) + 1-acylglycerophosphocholine (18:0)  (mitochondrial membrane)
   Genes: TAZ1 [YPR140W]
   Evidence: PMID 22345606

925. MLCL (1-16:1, 2-18:1, 4-18:1):PC (1-18:1, 2-16:1) acyltransferase, mitochondrial membrane (r_2807)
   monolysocardiolipin (1-16:1, 2-18:1, 4-18:1) + phosphatidylcholine (1-18:1, 2-16:1) <-> cardiolipin (1-16:1, 2-18:1, 3-16:1, 4-18:1) + 1-acylglycerophosphocholine (18:1)  (mitochondrial membrane)
   Genes: TAZ1 [YPR140W]
   Evidence: PMID 22345606

926. MLCL (2-18:1, 3-18:0, 4-16:1):PC (1-18:1, 2-18:1) acyltransferase, mitochondrial membrane (r_2691)
   monolysocardiolipin (2-18:1, 3-18:0, 4-16:1) + phosphatidylcholine (1-18:1, 2-18:1) <-> cardiolipin (1-18:1, 2-18:1, 3-18:0, 4-16:1) + 1-acylglycerophosphocholine (18:1)  (mitochondrial membrane)
   Genes: TAZ1 [YPR140W]
   Evidence: PMID 22345606

927. MLCL (2-18:1, 3-18:1, 4-16:1):PC (1-18:1, 2-18:1) acyltransferase, mitochondrial membrane (r_2699)
   monolysocardiolipin (2-18:1, 3-18:1, 4-16:1) + phosphatidylcholine (1-18:1, 2-18:1) <-> cardiolipin (1-18:1, 2-18:1, 3-18:1, 4-16:1) + 1-acylglycerophosphocholine (18:1)  (mitochondrial membrane)
   Genes: TAZ1 [YPR140W]
   Evidence: PMID 22345606

928. MLCL (2-18:1, 3-16:0, 4-18:1):PC (1-18:1, 2-16:1) acyltransferase, mitochondrial membrane (r_2703)
   monolysocardiolipin (2-18:1, 3-16:0, 4-18:1) + phosphatidylcholine (1-18:1, 2-16:1) <-> cardiolipin (1-16:1, 2-18:1, 3-16:0, 4-18:1) + 1-acylglycerophosphocholine (18:1)  (mitochondrial membrane)
   Genes: TAZ1 [YPR140W]
   Evidence: PMID 22345606

929. MLCL (2-18:1, 3-16:0, 4-18:1):PC (1-16:0, 2-16:1) acyltransferase, mitochondrial membrane (r_2700)
   monolysocardiolipin (2-18:1, 3-16:0, 4-18:1) + phosphatidylcholine (1-16:0, 2-16:1) <-> cardiolipin (1-16:1, 2-18:1, 3-16:0, 4-18:1) + 1-acylglycerophosphocholine (16:0)  (mitochondrial membrane)
   Genes: TAZ1 [YPR140W]
   Evidence: PMID 22345606

930. MLCL (2-18:1, 3-16:0, 4-18:1):PC (1-18:0, 2-16:1) acyltransferase, mitochondrial membrane (r_2702)
   monolysocardiolipin (2-18:1, 3-16:0, 4-18:1) + phosphatidylcholine (1-18:0, 2-16:1) <-> cardiolipin (1-16:1, 2-18:1, 3-16:0, 4-18:1) + 1-acylglycerophosphocholine (18:0)  (mitochondrial membrane)
   Genes: TAZ1 [YPR140W]
   Evidence: PMID 22345606

931. MLCL (2-18:1, 3-18:0, 4-16:1):PC (1-18:0, 2-18:1) acyltransferase, mitochondrial membrane (r_2690)
   monolysocardiolipin (2-18:1, 3-18:0, 4-16:1) + phosphatidylcholine (1-18:0, 2-18:1) <-> cardiolipin (1-18:1, 2-18:1, 3-18:0, 4-16:1) + 1-acylglycerophosphocholine (18:0)  (mitochondrial membrane)
   Genes: TAZ1 [YPR140W]
   Evidence: PMID 22345606

932. MLCL (2-18:1, 3-18:1, 4-16:1):PC (1-18:0, 2-18:1) acyltransferase, mitochondrial membrane (r_2698)
   monolysocardiolipin (2-18:1, 3-18:1, 4-16:1) + phosphatidylcholine (1-18:0, 2-18:1) <-> cardiolipin (1-18:1, 2-18:1, 3-18:1, 4-16:1) + 1-acylglycerophosphocholine (18:0)  (mitochondrial membrane)
   Genes: TAZ1 [YPR140W]
   Evidence: PMID 22345606

933. MLCL (2-18:1, 3-16:0, 4-18:1):PC (1-18:0, 2-18:1) acyltransferase, mitochondrial membrane (r_2706)
   monolysocardiolipin (2-18:1, 3-16:0, 4-18:1) + phosphatidylcholine (1-18:0, 2-18:1) <-> cardiolipin (1-18:1, 2-18:1, 3-16:0, 4-18:1) + 1-acylglycerophosphocholine (18:0)  (mitochondrial membrane)
   Genes: TAZ1 [YPR140W]
   Evidence: PMID 22345606

934. MLCL (2-18:1, 3-16:1, 4-18:1):PC (1-18:0, 2-18:1) acyltransferase, mitochondrial membrane (r_2714)
   monolysocardiolipin (2-18:1, 3-16:1, 4-18:1) + phosphatidylcholine (1-18:0, 2-18:1) <-> cardiolipin (1-18:1, 2-18:1, 3-16:1, 4-18:1) + 1-acylglycerophosphocholine (18:0)  (mitochondrial membrane)
   Genes: TAZ1 [YPR140W]
   Evidence: PMID 22345606

935. MLCL (1-16:0, 2-16:1, 4-16:1):PC (1-18:0, 2-16:1) acyltransferase, mitochondrial membrane (r_2718)
   monolysocardiolipin (1-16:0, 2-16:1, 4-16:1) + phosphatidylcholine (1-18:0, 2-16:1) <-> cardiolipin (1-16:0, 2-16:1, 3-16:1, 4-16:1) + 1-acylglycerophosphocholine (18:0)  (mitochondrial membrane)
   Genes: TAZ1 [YPR140W]
   Evidence: PMID 22345606

936. CL (1-16:0, 2-16:1, 3-16:1, 4-16:1) phospholipase (1-position), mitochondrial membrane (r_2585)
   cardiolipin (1-16:0, 2-16:1, 3-16:1, 4-16:1) + H2O -> monolysocardiolipin (2-16:1, 3-16:1, 4-16:1) + palmitate + H+  (mitochondrial membrane)
   Genes: CLD1 [YGR110W]
   Evidence: PMID 22345606

937. MLCL (1-16:0, 2-16:1, 4-16:1):PC (1-16:0, 2-16:1) acyltransferase, mitochondrial membrane (r_2716)
   monolysocardiolipin (1-16:0, 2-16:1, 4-16:1) + phosphatidylcholine (1-16:0, 2-16:1) <-> cardiolipin (1-16:0, 2-16:1, 3-16:1, 4-16:1) + 1-acylglycerophosphocholine (16:0)  (mitochondrial membrane)
   Genes: TAZ1 [YPR140W]
   Evidence: PMID 22345606

938. MLCL (1-16:0, 2-16:1, 4-16:1):PC (1-16:1, 2-16:1) acyltransferase, mitochondrial membrane (r_2717)
   monolysocardiolipin (1-16:0, 2-16:1, 4-16:1) + phosphatidylcholine (1-16:1, 2-16:1) <-> cardiolipin (1-16:0, 2-16:1, 3-16:1, 4-16:1) + 1-acylglycerophosphocholine (16:1)  (mitochondrial membrane)
   Genes: TAZ1 [YPR140W]
   Evidence: PMID 22345606

939. MLCL (1-16:0, 2-16:1, 4-16:1):PC (1-18:1, 2-16:1) acyltransferase, mitochondrial membrane (r_2719)
   monolysocardiolipin (1-16:0, 2-16:1, 4-16:1) + phosphatidylcholine (1-18:1, 2-16:1) <-> cardiolipin (1-16:0, 2-16:1, 3-16:1, 4-16:1) + 1-acylglycerophosphocholine (18:1)  (mitochondrial membrane)
   Genes: TAZ1 [YPR140W]
   Evidence: PMID 22345606

940. MLCL (2-18:1, 3-16:0, 4-18:1):PC (1-18:1, 2-18:1) acyltransferase, mitochondrial membrane (r_2707)
   monolysocardiolipin (2-18:1, 3-16:0, 4-18:1) + phosphatidylcholine (1-18:1, 2-18:1) <-> cardiolipin (1-18:1, 2-18:1, 3-16:0, 4-18:1) + 1-acylglycerophosphocholine (18:1)  (mitochondrial membrane)
   Genes: TAZ1 [YPR140W]
   Evidence: PMID 22345606